# SoxR - Ralstonia

Organism: Ralstonia
Source: RegPrecise 3
Regulator type: Transcription factor
Regulation mode: activator (repressor)
Genomes: Cupriavidus taiwanensis (1 genes); Ralstonia metallidurans CH34 (1 genes); Ralstonia eutropha H16 (1 genes)
Most common sites: ACCTTAACCTAACTTGAGGT, ACCTCAAGCGTGCTTGAGGT, ACCTCAATTTAGGTTGAGGT

Regulated gene orthologs, most conserved first:
- PF01042 (Endoribonuclease L-PSP): 3 of 3 genomes (RALTA_B2082, Rmet_4539, H16_B2318)

Biological process: Superoxide stress response
Effector: Paraquat
Regulator family: MerR
